Matr3: innate immunity interactions
Curated in InnateDB. Organism: Mus musculus.

- Eed physically associates with Matr3 (physical association). coimmunoprecipitation, stem cell, embryo, PMID 24457600